T-box(Trp) regulon
Leuconostoc mesenteroides subsp. mesenteroides ATCC 8293, RegPrecise 3

Biological process: Amino acid metabolism
Effector: Trp-tRNA
Regulator family: RF00230
Regulog: T-box(Trp) - Lactobacillaceae
Regulator type: RNA regulatory element
Size: 7 genes in 1 operons
Method: comparative genomics reconstruction; positions are relative to the first gene's start codon

Regulated operons:
Operon trpB-trpD-trpC-trpF-trpA-trpE-trpG
  Element: TCATAAACTGATGAG... at -327 (score 67.8)
  trpB (LEUM_1176): Tryptophan synthase beta chain (EC 4.2.1.20)
  trpD (LEUM_1175): Anthranilate phosphoribosyltransferase (EC 2.4.2.18)
  trpC (LEUM_1174): Indole-3-glycerol phosphate synthase (EC 4.1.1.48)
  trpF (LEUM_1173): Phosphoribosylanthranilate isomerase (EC 5.3.1.24)
  trpA (LEUM_1172): Tryptophan synthase alpha chain (EC 4.2.1.20)
  trpE (LEUM_1171): Anthranilate synthase, aminase component (EC 4.1.3.27) # TrpAa
  trpG (LEUM_1170): Anthranilate synthase, amidotransferase component (EC 4.1.3.27) # TrpAb
